MNXR195584: R06180

Reaction: NADH (MNXM10) + Oxaloglycolate (MNXM1369025) + H(+) (MNXM1) = (2R,3R)-tartrate (MNXM737997) + NAD(+) (MNXM8)
Mass and charge balanced.
EC numbers: 1.1.1.93 (tartrate dehydrogenase)

The same reaction in each source database:
- ModelSEED rxn04143 (R06180; mesotartrate dehydrogenase; tartrate dehydrogenase; tartrate:NAD+ oxidoreductase): NAD + Tartrate = NADH + H+ + Oxaloglycolate
